TARS1
Type: protein
Organism: Homo sapiens
Identifier: P26639
Protein name: Threonine--tRNA ligase 1, cytoplasmic

Targets:
TARS1 up-regulates the quantity of AMP (small molecule) by chemical modification. PMID 25824639
TARS1 up-regulates the quantity of Thr-tRNA(Thr) (small molecule) by chemical modification. PMID 25824639
TARS1 up-regulates the quantity of alpha-aminoacyl-tRNA (small molecule) by chemical modification. PMID 14660560
TARS1 up-regulates the quantity of diphosphate(3-) (small molecule) by chemical modification. PMID 25824639
TARS1 down-regulates the quantity of ATP(4-) (small molecule) by chemical modification. PMID 25824639
TARS1 down-regulates the quantity of tRNA(Thr) (small molecule) by chemical modification. PMID 25824639
TARS1 down-regulates the quantity of threonine (small molecule) by chemical modification. PMID 25824639